MNXR105000: Tyrosine transaminase

Reaction: 2-oxoglutarate (MNXM1368744) + L-tyrosine (MNXM76) = 3-(4-hydroxyphenyl)pyruvate (MNXM153) + L-glutamate (MNXM741173)
Mass and charge balanced.
Compounds:
- 2-oxoglutarate (MNXM1368744; chebi:16810), C5H4O5, charge -2, SMILES O=C([O-])CCC(=O)C(=O)[O-]
- L-tyrosine (MNXM76; chebi:58315), C9H11NO3, charge 0, SMILES [NH3+][C@@H](CC1=CC=C(O)C=C1)C(=O)[O-]
- 3-(4-hydroxyphenyl)pyruvate (MNXM153; chebi:36242), C9H7O4, charge -1, SMILES O=C([O-])C(=O)CC1=CC=C(O)C=C1
- L-glutamate (MNXM741173; chebi:29985), C5H8NO4, charge -1, SMILES [NH3+][C@@H](CCC(=O)[O-])C(=O)[O-]
EC numbers: 2.6.1.1 (aspartate transaminase); 2.6.1.27 (tryptophan transaminase); 2.6.1.42 (branched-chain-amino-acid transaminase); 2.6.1.5 (tyrosine transaminase); 2.6.1.57 (aromatic-amino-acid transaminase); 2.6.1.9 (histidinol-phosphate transaminase)

The same reaction in each source database:
- BiGG TYRTA (Tyrosine transaminase): 3-(4-Hydroxyphenyl)pyruvate + L-Glutamate = 2-Oxoglutarate + L-Tyrosine
- BiGG TYRTAh (Tyrosine transaminase, chloroplast): 2-Oxoglutarate + L-Tyrosine = 3-(4-Hydroxyphenyl)pyruvate + L-Glutamate
- BiGG TYRTAi (Tyrosine transaminase irreversible): 2-Oxoglutarate + L-Tyrosine = 3-(4-Hydroxyphenyl)pyruvate + L-Glutamate
- BiGG TYRTAim (Tyrosine transaminase irreversible mitochondrial): 2-Oxoglutarate + L-Tyrosine = 3-(4-Hydroxyphenyl)pyruvate + L-Glutamate
- BiGG TYRTAip (Tyrosine transaminase irreversible peroxisomal): 2-Oxoglutarate + L-Tyrosine = 3-(4-Hydroxyphenyl)pyruvate + L-Glutamate
- KEGG R00734 (L-tyrosine:2-oxoglutarate aminotransferase): L-Tyrosine + 2-Oxoglutarate <=> 3-(4-Hydroxyphenyl)pyruvate + L-Glutamate
- MetaCyc TYROSINE-AMINOTRANSFERASE-RXN: L-tyrosine + 2-oxoglutarate <=> 3-(4-hydroxyphenyl)pyruvate + L-glutamate
- Rhea 15093: L-tyrosine + 2-oxoglutarate = 3-(4-hydroxyphenyl)pyruvate + L-glutamate
- SABIO-RK 1097: L-Tyrosine + 2-Oxoglutarate = L-Glutamate + 3-(4-Hydroxyphenyl)pyruvate
- ModelSEED rxn00527 (L-tyrosine:2-oxoglutarate aminotransferase; L-Tyrosine:2-oxoglutarate aminotransferase; R00734; Tyrosine aminotransferase; Tyrosine transaminase; aminotransferase; tyrosine aminotransferase; tyrosine transaminase; tyrosine transaminase, irreversible; tyrosinetransaminase): 2-Oxoglutarate + L-Tyrosine = L-Glutamate + p-hydroxyphenylpyruvate
- ModelSEED rxn27524 (Tyrosine transaminase; L-Tyrosine:2-oxoglutarate aminotransferase; L-tyrosine:2-oxoglutarate aminotransferase; TYROSINE-AMINOTRANSFERASE-RXN.d; Tyrosine aminotransferase; aminotransferase; tyrosine aminotransferase; tyrosine transaminase; tyrosine transaminase, irreversible; tyrosinetransaminase): 2-Oxoglutarate + L-Tyrosine = L-Glutamate + p-hydroxyphenylpyruvate
- ModelSEED rxn30444 (tyrosine transaminase, irreversible (mitochondrial); L-Tyrosine:2-oxoglutarate aminotransferase; L-tyrosine:2-oxoglutarate aminotransferase; TYRTAim; Tyrosine aminotransferase; Tyrosine transaminase; aminotransferase; tyrosine aminotransferase; tyrosine transaminase; tyrosine transaminase, irreversible; tyrosinetransaminase): L-Glutamate + p-hydroxyphenylpyruvate = 2-Oxoglutarate + L-Tyrosine
- ModelSEED rxn30445 (tyrosine transaminase, irreversible (peroxisomal); L-Tyrosine:2-oxoglutarate aminotransferase; L-tyrosine:2-oxoglutarate aminotransferase; TYRTAip; Tyrosine aminotransferase; Tyrosine transaminase; aminotransferase; tyrosine aminotransferase; tyrosine transaminase; tyrosine transaminase, irreversible; tyrosinetransaminase): L-Glutamate + p-hydroxyphenylpyruvate = 2-Oxoglutarate + L-Tyrosine
- ModelSEED rxn37937 (Tyrosine transaminase; L-Tyrosine:2-oxoglutarate aminotransferase; L-tyrosine:2-oxoglutarate aminotransferase; TYRAMINOTRANS-RXN.e; Tyrosine aminotransferase; aminotransferase; tyrosine aminotransferase; tyrosine transaminase; tyrosine transaminase, irreversible; tyrosinetransaminase): 2-Oxoglutarate + L-Tyrosine = L-Glutamate + p-hydroxyphenylpyruvate
- VMH TYRTA: 2-Oxoglutarate + L-tyrosine => 3-(4-hydroxyphenyl)pyruvate + L-glutamate
- VMH TYRTAm: 2-Oxoglutarate + L-tyrosine => 3-(4-hydroxyphenyl)pyruvate + L-glutamate
